Relations of Homo sapiens EFR3A in Comparative Toxicogenomics Database, through Pathway Commons
This database curates links between chemicals and genes. Its gene-to-gene pairs are inferred by rule, often only because both genes are linked to the same chemical, so the cited papers may not show a direct effect.

EFR3A has its state changed by ADIPOQ [PMID 19081562, 27156127]; AKR1C3 [PMID 19010312, 20036328, 27156127]; AQP7 [PMID 11972053, 32406909]; AQP9 [PMID 11972053, 19341753, 32406909]; AS3MT [PMID 28537708, 32406909]; BMP15 [PMID 22366471, 27156127]; BMP2 [PMID 23313114, 27156127]; CGA [PMID 19501113, 20378682, 22451503, 27156127]; CGB3 [PMID 8263139, 18191855, 19368227, 20130263, 22429990, 22461451 and 2 more]; CGB5 [PMID 8263139, 18191855, 19368227, 20130263, 22429990, 22461451 and 2 more]; CGB8 [PMID 8263139, 18191855, 19368227, 20130263, 22429990, 22461451 and 2 more]; COMT [PMID 15288375, 27156127]; CTSL [PMID 23968587, 32406909]; CYP19A1 [PMID 9435150, 16024248, 16030167, 16054388, 16569475, 21259292 and 4 more]; CYP1A1 [PMID 27156127, 31374317]; CYP2C19 [PMID 9714305, 27156127]; ESR1 [PMID 16061840, 27156127]; ESRRA [PMID 20351196, 27156127]; FGF8 [PMID 27156127]; FGF9 [PMID 22798350, 27156127]; FSHB [PMID 8263139, 17028438, 18535249, 19081562, 19501113, 22067323 and 12 more]; GDF9 [PMID 22366471, 27156127]; GSTO1 [PMID 16930657, 32406909]; HSD17B1 [PMID 16054388, 18855374, 27156127]; HSD17B12 [PMID 16166196, 17280614, 17641292, 27156127].
EFR3A has its state changed by HSD17B2 [PMID 16054388, 27156127]; HSD17B4 [PMID 16054388, 27156127]; HSD17B7 [PMID 16054388, 27156127]; IGF1 [PMID 17656051, 19081562, 21239528, 21315524, 22798350, 23152920 and 2 more]; IGF2 [PMID 24055520, 27156127]; LHB [PMID 8263139, 19394185, 23433069, 27156127]; NAMPT [PMID 23315983, 27156127]; PNP [PMID 12928150, 19248796, 32406909]; PRL [PMID 2943108, 12650681, 27156127]; SLCO1B1 [PMID 16479312, 32406909]; SULT1E1 [PMID 27156127]; TGFB1 [PMID 18635743, 27156127]; TNF [PMID 16030167, 27156127].
EFR3A is affected by (-)-epigallocatechin 3-gallate [PMID 22079256]; 17beta-estradiol [PMID 27156127]; 2,4,6-tribromophenol [PMID 31675489]; FR900359 [PMID 37730182]; Lactic Acid [PMID 30851411]; N(alpha)-methyl-L-tryptophan [PMID 31054353]; Resveratrol [PMID 23557933]; acrylamide [PMID 32763439]; aflatoxin B1 [PMID 27153756]; all-trans-retinoic acid [PMID 33167477]; aristolochic acid A [PMID 33212167]; arsenite(3-) [PMID 32406909]; bisphenol A [PMID 25181051, 29275510, 31601247, 31675489]; caffeine [PMID 35688186]; carbamazepine [PMID 25979313]; cyclosporin A [PMID 25562108]; decabromodiphenyl ether [PMID 31675489]; entinostat [PMID 27188386]; fulvestrant [PMID 31601247]; indometacin [PMID 16984733]; methylmercury chloride [PMID 28001369]; paracetamol [PMID 21420995, 22230336, 33387578]; potassium chromate [PMID 22079256]; quercetin [PMID 21632981]; sunitinib [PMID 31533062].
EFR3A is affected by trichostatin A [PMID 28542535]; valproic acid [PMID 19101580, 23179753, 25192806, 25979313, 27188386, 29154799].
EFR3A is in a complex with ESR1; G3BP1.